3-Isopropenyl-4H-hexano-lactones (cpd22024) in ModelSEED biochemistry

formula C10H16O3, charge 0, mass 184.0; SMILES C=C(C)C1CCC(C)(O)OC(=O)C1; InChIKey ZZVPZXLETLTSEB-UHFFFAOYSA-N

Synonyms: 7-hydroxy-4-isopropenyl-7-methyloxepan-2-one; 7-hydroxy-7-methyl-4-(prop-1-en-2-yl)oxepan-2-one; a 3-isopropenyl-4-hydroxy-hexano-6-lactone; a 7-hydroxy-4-isoprenyl-7-methyl-2-oxo-oxepanone; a 7-hydroxy-4-isopropenyl-7-methyloxepan-2-one

MetaCyc 3-Isopropenyl-4H-hexano-lactones; ChEBI 64274

Formed in:
- NADPH + O2 + H+ + 1-Hydroxy-2-oxolimonenes => H2O + NADP + 3-Isopropenyl-4H-hexano-lactones (rxn25556, EC 1.14.13.105)
- NADPH + O2 + H+ + 1-Hydroxymenth-8-en-2-one => H2O + NADP + 3-Isopropenyl-4H-hexano-lactones (rxn53367)
Consumed in:
- 3-Isopropenyl-4H-hexano-lactones => H+ + 3-Isopropenyl-6-oxoheptanoates (rxn25949, EC 1.14.13.105)